Regulon: FMN regulon
Species: Desulfomicrobium baculatum DSM 4028
Database: RegPrecise 3
Biological process: Riboflavin biosynthesis
Effector: Flavin mononucleotide
Regulator family: RF00050
Regulog: FMN - Desulfovibrionales
Regulator type: RNA regulatory element
Size: 1 genes in 1 operons
Method: comparative genomics reconstruction; positions are relative to the first gene's start codon

Regulated operons:
- ribB. Element: GGCCGCCGTTCACGG... at -71 (score 98.6). Genes: ribB (Dbac_0862): 3,4-dihydroxy-2-butanone 4-phosphate synthase.
